Organism: Mus musculus
Source: miRTarBase
Content: experimentally tested microRNA to target interactions; genes are those of the organism named

Weak evidence from HITS-CLIP, PMID 19536157 (1):
Stk10

Weak evidence from HITS-CLIP, PMID 21258322 (4):
- Il5ra (interleukin 5 receptor, alpha)
- Uba1y (ubiquitin-activating enzyme, Chr Y)
- Zfp300 (zinc finger protein 300)
- Zfp970 (zinc finger protein 970)

Weak evidence from HITS-CLIP, PMID 23142080 (7):
Btg2, Chm, Tagap1, Zpbp, Gm5148, Tagap, Cd69

Weak evidence from HITS-CLIP, PMID 25083871 (4):
Ncam2, Timcc, Cpeb1, Rhbdl3

microRNA: mmu-miR-92b-3p
